An enzyme

[Reaction]
  NADH + H+ + an ubiquinone + 4 H+[side 1] = NAD+ + an ubiquinol + 4 H+[side 2]

[Reactions in KEGG]
  Ubiquinone + NADH + H+ + 4 H+ <=> Ubiquinol + NAD+ + 4 H+ (R11945)

[Substrates]
  NADH; H+; ubiquinone; H+[side 1]

[Products]
  NAD+; ubiquinol; H+[side 2]

[Pathways]
  Oxidative phosphorylation (map00190)
  Metabolic pathways (map01100)

The enzyme described above: NADH:ubiquinone reductase (H+-translocating)
EC 7.1.1.2
Class: Translocases > Catalysing the translocation of protons > Linked to oxidoreductase reactions
Systematic name: NADH:ubiquinone oxidoreductase
Also called: ubiquinone reductase (ambiguous); type 1 dehydrogenase; complex 1 dehydrogenase; coenzyme Q reductase (ambiguous); complex I (electron transport chain); complex I (mitochondrial electron transport); complex I (NADH:Q1 oxidoreductase); dihydronicotinamide adenine dinucleotide-coenzyme Q reductase (ambiguous); DPNH-coenzyme Q reductase (ambiguous); DPNH-ubiquinone reductase (ambiguous); mitochondrial electron transport complex 1; mitochondrial electron transport complex I; NADH coenzyme Q1 reductase; NADH-coenzyme Q oxidoreductase (ambiguous); NADH-coenzyme Q reductase (ambiguous); NADH-CoQ oxidoreductase (ambiguous); NADH-dehydrogenase (ubiquinone) (ambiguous); NADH-CoQ reductase (ambiguous); NADH-ubiquinone reductase (ambiguous); NADH-ubiquinone oxidoreductase (ambiguous); NADH-ubiquinone-1 reductase; reduced nicotinamide adenine dinucleotide-coenzyme Q reductase (ambiguous); NADH:ubiquinone oxidoreductase complex; NADH-Q6 oxidoreductase (ambiguous); electron transfer complex I; NADH2 dehydrogenase (ubiquinone)

[Comment]
  The enzyme is a very large complex that participates in electron transfer chains of mitochondria and aerobic bacteria, transferring two electrons from NADH to a ubiquinone in the membrane's ubiquinone pool while pumping additional protons across the membrane, generating proton motive force. Different reports disagree whether the enzyme pumps 3 or 4 protons. Reversed electron transport through this enzyme can reduce NAD+ to NADH.

[Orthologs]
  NADH-quinone oxidoreductase subunit B/C/D (nuoBCD, K13380)
  NAD(P)H-quinone oxidoreductase subunit 6 (ndhG, K05578): Arabidopsis ndhG
  NADH-ubiquinone oxidoreductase chain 5 (ND5, K03883): human MT-ND5; Arabidopsis nad5
  NADH-quinone oxidoreductase subunit G (nuoG, K00336): E. coli nuoG
  NADH dehydrogenase (ubiquinone) flavoprotein 2 (NDUFV2, K03943): human NDUFV2; Arabidopsis AT4G02580
  NADH-quinone oxidoreductase subunit M (nuoM, K00342): E. coli nuoM
  NADH dehydrogenase (ubiquinone) Fe-S protein 7 (NDUFS7, K03940): human NDUFS7; Arabidopsis AT5G11770
  NADH-quinone oxidoreductase subunit K (nuoK, K00340): E. coli nuoK
  bidirectional [NiFe] hydrogenase diaphorase subunit (hoxE, K05586)
  NADH-quinone oxidoreductase subunit C/D (nuoCD, K13378): E. coli nuoC
  NADH-quinone oxidoreductase subunit F (nuoF, K00335): E. coli nuoF
  bidirectional [NiFe] hydrogenase diaphorase subunit (hoxF, K05587)
  NADH-quinone oxidoreductase subunit N (nuoN, K00343): E. coli nuoN
  NADH-quinone oxidoreductase subunit J (nuoJ, K00339): E. coli nuoJ
  NAD(P)H-quinone oxidoreductase subunit 3 (ndhC, K05574): Arabidopsis ndhC
  NADH dehydrogenase (ubiquinone) Fe-S protein 8 (NDUFS8, K03941): human NDUFS8; Arabidopsis AT1G16700, AT1G79010
  NADH-quinone oxidoreductase subunit L/M (nuoLM, K15863)
  NAD(P)H-quinone oxidoreductase subunit H (ndhH, K05579): Arabidopsis ndhH
  NAD(P)H-quinone oxidoreductase subunit 4L (ndhE, K05576): Arabidopsis ndhE
  NADH dehydrogenase (ubiquinone) Fe-S protein 2 (NDUFS2, K03935): human NDUFS2; Arabidopsis nad7
  NADH-quinone oxidoreductase subunit I (nuoI, K00338): E. coli nuoI
  NADH-quinone oxidoreductase subunit D (nuoD, K00333)
  NADH dehydrogenase (ubiquinone) Fe-S protein 3 (NDUFS3, K03936): human NDUFS3; Arabidopsis nad9
  NADH-ubiquinone oxidoreductase chain 3 (ND3, K03880): human MT-ND3; Arabidopsis AT2G07751, nad3
  NAD(P)H-quinone oxidoreductase subunit 2 (ndhB, K05573): Arabidopsis ndhB
  NADH-ubiquinone oxidoreductase chain 4 (ND4, K03881): human MT-ND4; Arabidopsis nad4
  NADH-quinone oxidoreductase subunit E (nuoE, K00334): E. coli nuoE
  NADH-ubiquinone oxidoreductase chain 4L (ND4L, K03882): human MT-ND4L; Arabidopsis nad4L
  NADH-ubiquinone oxidoreductase chain 1 (ND1, K03878): human MT-ND1; Arabidopsis AT2G07785, nad1
  NADH-ubiquinone oxidoreductase chain 2 (ND2, K03879): human MT-ND2; Arabidopsis AT2G07689, nad2
  NAD(P)H-quinone oxidoreductase subunit 1 (ndhA, K05572): Arabidopsis ndhA
  NAD(P)H-quinone oxidoreductase subunit 5 (ndhF, K05577): Arabidopsis ndhF
  NADH dehydrogenase (ubiquinone) flavoprotein 1 (NDUFV1, K03942): human NDUFV1; Arabidopsis CI51
  NADH-quinone oxidoreductase subunit C (nuoC, K00332)
  NADH-quinone oxidoreductase subunit B (nuoB, K00331): E. coli nuoB
  NAD(P)H-quinone oxidoreductase subunit L (ndhL, K05583)
  NAD(P)H-quinone oxidoreductase subunit N (ndhN, K05585)
  NADH-quinone oxidoreductase subunit L (nuoL, K00341): E. coli nuoL
  NADH-quinone oxidoreductase subunit H (nuoH, K00337): E. coli nuoH
  NADH-ubiquinone oxidoreductase chain 6 (ND6, K03884): human MT-ND6; Arabidopsis nad6
  NAD(P)H-quinone oxidoreductase subunit K (ndhK, K05582): Arabidopsis ndhK
  bidirectional [NiFe] hydrogenase diaphorase subunit (hoxU, K05588)
  NADH-quinone oxidoreductase subunit A (nuoA, K00330): E. coli nuoA
  NAD(P)H-quinone oxidoreductase subunit M (ndhM, K05584)
  NAD(P)H-quinone oxidoreductase subunit 4 (ndhD, K05575): Arabidopsis ndhD
  NAD(P)H-quinone oxidoreductase subunit J (ndhJ, K05581): Arabidopsis ndhJ
  NADH dehydrogenase (ubiquinone) Fe-S protein 1 (NDUFS1, K03934): human NDUFS1; Arabidopsis EMB1467
  NAD(P)H-quinone oxidoreductase subunit I (ndhI, K05580): Arabidopsis ndhI

[History]
  EC 7.1.1.2 created 1961 as EC 1.6.5.3, deleted 1965, reinstated 1983, modified 2011, modified 2013, transferred 2018 to EC 7.1.1.2, modified 2023

[References]
  Hatefi Y et al. The enzymes and the enzyme complexes of the mitochondrial oxidative phosphorylation system. In: Martonosi A (ed). The Enzymes of Biological Membranes. 2nd ed. Vol. 4. New York: Plenum Press; 1985. p. 1-70.
  Herter SM et al. Complex I of Rhodobacter capsulatus and its role in reverted electron transport. Arch Microbiol 169:98-105 (1998) PMID:9446680
  Hunte C et al. Functional modules and structural basis of conformational coupling in mitochondrial complex I. Science 329:448-51 (2010) PMID:20595580
  Efremov RG et al. The architecture of respiratory complex I. Nature 465:441-5 (2010) PMID:20505720
  Wikstrom M and Hummer G. Stoichiometry of proton translocation by respiratory complex I and its mechanistic implications. Proc Natl Acad Sci U S A 109:4431-6 (2012) PMID:22392981
